Ortholog: 2,3,4,5-tetrahydropyridine-2,6-dicarboxylate N-succinyltransferase
KEGG ortholog K00674
Symbol: dapD
EC: 2.3.1.117

## Reactions catalysed
- Succinyl-CoA + 2,3,4,5-Tetrahydrodipicolinate + H2O <=> CoA + N-Succinyl-2-L-amino-6-oxoheptanedioate (R04365)

## Pathways
- Lysine biosynthesis (map00300)
- Metabolic pathways (map01100)
- Microbial metabolism in diverse environments (map01120)
- Biosynthesis of amino acids (map01230)

## Modules
- Lysine biosynthesis, succinyl-DAP pathway, aspartate => lysine (M00016)

## Functional classification
- Enzymes > 2. Transferases > 2.3  Acyltransferases > 2.3.1  Transferring groups other than aminoacyl groups > 2.3.1.117  2,3,4,5-tetrahydropyridine-2,6-dicarboxylate N-succinyltransferase

## Genes in model organisms
- Escherichia coli K-12 MG1655: dapD
- Mycobacterium tuberculosis H37Rv: dapD
- Pseudomonas aeruginosa PAO1: dapD

## Cross-references
- COG: COG2171
- GO: 0008666

## References
- Richaud C et al. Regulation of expression and nucleotide sequence of the Escherichia coli dapD gene. J Biol Chem 259:14824-8 (1984) PMID:6094577
